GPS1: innate immunity interactions
Curated in InnateDB. Organism: Homo sapiens.

CARD11 interacts with GPS1 (physical association). anti bait coimmunoprecipitation, T cell, T-lymphocyte cell line, PMID 19444310; affinity chromatography technology, PMID 19444310
Complex of 10 interactors (physical association). anti tag coimmunoprecipitation, epithelial cell, embryonic kidney cell line, PMID 21903422
Complex of 5 interactors (physical association). anti tag coimmunoprecipitation, epithelial cell, cervical cancer cell line, PMID 16036220
Complex of 6 interactors (physical association). anti bait coimmunoprecipitation, T cell, T-lymphocyte cell line, PMID 19444310
Complex of 8 interactors (physical association). chromatography technology, myeloblast, promyelocytic leukemia cell line, PMID 9535219
Complex of 9 interactors (physical association). anti tag coimmunoprecipitation, epithelial cell, embryonic kidney cell line, PMID 21903422
MALT1 interacts with GPS1 (physical association). anti bait coimmunoprecipitation, T cell, T-lymphocyte cell line, PMID 19444310; affinity chromatography technology, PMID 19444310
NEDD8 interacts with GPS1 (physical association). affinity chromatography technology, PMID 21145461; anti tag coimmunoprecipitation, epithelial cell, embryonic kidney cell line, PMID 21145461
NOD1 physically interacts with GPS1 (physical interaction). two hybrid, PMID 17337451; anti tag coimmunoprecipitation, kidney cell line, PMID 17337451